DCUN1D1: innate immunity interactions
Curated in InnateDB. Organism: Homo sapiens.

CUL4B interacts with DCUN1D1 (physical association). affinity chromatography technology, PMID 21145461; anti tag coimmunoprecipitation, epithelial cell, embryonic kidney cell line, PMID 21145461; affinity chromatography technology, PMID 19617556; affinity chromatography technology, PMID 18826954; anti tag coimmunoprecipitation, PMID 19617556
DCUN1D1 interacts with CUL1 (physical association). affinity chromatography technology, PMID 18826954; affinity chromatography technology, PMID 21145461; affinity chromatography technology, PMID 21247897; anti tag coimmunoprecipitation, epithelial cell, embryonic kidney cell line, PMID 21145461; affinity chromatography technology, PMID 24192928; affinity chromatography technology, PMID 19617556; anti tag coimmunoprecipitation, PMID 19617556
DCUN1D1 interacts with CUL2 (physical association). affinity chromatography technology, PMID 18826954; affinity chromatography technology, PMID 21145461; affinity chromatography technology, PMID 23401859; anti tag coimmunoprecipitation, epithelial cell, embryonic kidney cell line, PMID 21145461; affinity chromatography technology, PMID 24192928; affinity chromatography technology, PMID 19617556; anti tag coimmunoprecipitation, PMID 19617556
DCUN1D1 interacts with CUL3 (physical association). affinity chromatography technology, PMID 18826954; affinity chromatography technology, PMID 21145461; anti tag coimmunoprecipitation, epithelial cell, embryonic kidney cell line, PMID 21145461; affinity chromatography technology, PMID 24192928; affinity chromatography technology, PMID 19617556; anti tag coimmunoprecipitation, PMID 19617556
DCUN1D1 interacts with CUL5 (physical association). affinity chromatography technology, PMID 21145461; anti tag coimmunoprecipitation, epithelial cell, embryonic kidney cell line, PMID 21145461; affinity chromatography technology, PMID 19617556; anti tag coimmunoprecipitation, PMID 19617556